Schematic diagram of the Asp-family pathway of plants, leading to the synthesis of Lys, Thr, Met, Ile and Gly
The aspartate-family pathway of plants. Gad Galili. Plant Signal Behav. 2011 Feb;6(2):192-195. PMC3121977, F1

Schematic diagram of the Asp-family pathway of plants, leading to the synthesis of Lys, Thr, Met, Ile and Gly. Arrows represent individual enzymatic steps. AK, aspartate kinase; ASD, aspartic-semi-ladehyde; BCAT, branch chain aminotransferase; CGS, cystathionine γ-synthase; DHDPS, dihydrodipicolinate synthase; HSD, homoserine dehydrogenase; LKR/SDH, bifunctional Lys-ketoglutarate reductase/saccharopine dehydrogenase; OPH, O-phosphohomoserine.
